# Migalastat
KEGG drug group DG02691

[Members]
  D10359  Migalastat (USAN/INN)
  D05031  Migalastat hydrochloride (JAN/USAN)  <JP/US>

[Comment]
  ATC code: A16AX14
